Picrotoxin
organism not stated, Comparative Toxicogenomics Database, MeSH D010852

Effects on cell and tissue processes:
- Picrotoxin inhibits the reaction [Phenol results in increased chloride transmembrane transport] (PMID 30590068)
- Picrotoxin affects the reaction [ARF6 protein affects dendritic spine development], in Neurons (PMID 25605715)
- Picrotoxin affects excitatory postsynaptic potential, in Hippocampus (PMID 10583494)
- Picrotoxin results in decreased inhibitory postsynaptic potential, in Amygdala, Neurons (PMID 3822246)
- Picrotoxin results in decreased regulation of membrane potential, in Hippocampus, Neurons (PMID 9370066)
